# 2-(alpha-Hydroxyethyl)thiamine diphosphate
KEGG compound C05125
Also called: 2-Hydroxyethyl-ThPP

Properties
  Formula: C14H23N4O8P2S
  Exact mass: 469.0712
  Mol weight: 469.37

Reactions
  Pyruvate + Thiamin diphosphate <=> 2-(alpha-Hydroxyethyl)thiamine diphosphate + CO2 (R00014, EC 1.2.4.1, 2.2.1.6)
  Acetaldehyde + Thiamin diphosphate <=> 2-(alpha-Hydroxyethyl)thiamine diphosphate (R00755, EC 4.1.1.1)
  2-Acetolactate + Thiamin diphosphate <=> 2-(alpha-Hydroxyethyl)thiamine diphosphate + Pyruvate (R03050, EC 2.2.1.6)
  2-(alpha-Hydroxyethyl)thiamine diphosphate + Enzyme N6-(lipoyl)lysine <=> [Dihydrolipoyllysine-residue acetyltransferase] S-acetyldihydrolipoyllysine + Thiamin diphosphate (R03270, EC 1.2.4.1)
  (S)-2-Acetolactate + Thiamin diphosphate <=> 2-(alpha-Hydroxyethyl)thiamine diphosphate + Pyruvate (R04672, EC 2.2.1.6)
  2-Oxobutanoate + 2-(alpha-Hydroxyethyl)thiamine diphosphate <=> (S)-2-Aceto-2-hydroxybutanoate + Thiamin diphosphate (R04673, EC 2.2.1.6)

Pathways
  Glycolysis / Gluconeogenesis (map00010)
  Citrate cycle (TCA cycle) (map00020)
  Pyruvate metabolism (map00620)
  Lipoic acid metabolism (map00785)
  Metabolic pathways (map01100)

Modules
  Pyruvate oxidation, pyruvate => acetyl-CoA (M00307)

Cross-references
  PubChem: 7546
  NIKKAJI: J683.157E
